Type: protein
Organism: Homo sapiens

Targets:
1. [this protein] up-regulates the activity of GNA12 by binding. PMID 31160049
2. [this protein] up-regulates the activity of GNA13 by binding. PMID 37742189
3. [this protein] up-regulates the activity of GNA14 by binding. PMID 31160049
4. [this protein] up-regulates the activity of GNA15 by binding. PMID 31160049, PMID 37742189
5. [this protein] up-regulates the activity of GNAI1 by binding. PMID 31160049
6. [this protein] up-regulates the activity of GNAI3 by binding. PMID 31160049
7. [this protein] up-regulates the activity of GNAO1 by binding. PMID 37742189, PMID 31160049
8. [this protein] up-regulates the activity of GNAQ by binding. PMID 31160049, PMID 37742189
9. [this protein] up-regulates the activity of GNAZ by binding. PMID 31160049

Regulator: HCRTR1
Identifier: O43613
Protein name: Orexin/Hypocretin receptor type 1